DUMP biosynthesis in Mycobacterium tuberculosis (strain CDC 1551 / Oshkosh)

Class: Pyrimidine metabolism

Sub-pathway: dUMP from dCTP
Step 1 of 1: dCTP deaminase, dUMP-forming, gene dcd (MT0336), UniProt P9WP16, EC 3.5.4.30
  dCTP + 2 H2O = dUMP + NH4(+) + diphosphate [RHEA:19205]
  Function: Bifunctional enzyme that catalyzes both the deamination of dCTP to dUTP and the hydrolysis of dUTP to dUMP without releasing the toxic dUTP intermediate.
  Evidence for the pathway: by sequence model

Sub-pathway: dUMP from dCTP (dUTP route)
Step 2 of 2: Deoxyuridine 5'-triphosphate nucleotidohydrolase, gene dut (MT2771), UniProt P9WNS4, EC 3.6.1.23
  dUTP + H2O = dUMP + diphosphate + H(+) [RHEA:10248]
  Cofactors: Mg(2+)
